# Ihh
Organism: Mus musculus
Protein name: Indian hedgehog protein

Receptors in cell-cell communication lists:
1. Cdon (Cell adhesion molecule-related/down-regulated by oncogenes): listed by Baccin 2020, Cain 2020, CellTalkDB, ConnectomeDB2025, LIANA mouse consensus, NicheNet v1, OmniPath ligrecextra, Skelly 2018; inferred from the human pair; predicted; secreted ligand; curators' verdict: not expressed; PMID 20519495
2. Hhip (Hedgehog-interacting protein): listed by Baccin 2020, Cain 2020, CellTalkDB, ConnectomeDB2025, LIANA mouse consensus, NicheNet v1, OmniPath ligrecextra, Skelly 2018; stimulation; secreted ligand; curators' verdict: not expressed; PMID 12569124, 10050855, 11435703
3. Ptch1 (Protein patched homolog 1): listed by Baccin 2020, Cain 2020, CellTalkDB, ConnectomeDB2025, NicheNet v1, OmniPath ligrecextra, Skelly 2018, Yuzwa 2016; inhibition; secreted ligand; curators' verdict: not expressed; PMID 11517919, 19252479, 10050855, 8662546, 9811851, 19399989, 11562786, 20083481, 29274272, 23331499
4. Ptch2 (Protein patched homolog 2): listed by Baccin 2020, Cain 2020, CellTalkDB, ConnectomeDB2025, NicheNet v1, OmniPath ligrecextra, Skelly 2018, Yuzwa 2016; inferred from the human pair; predicted; stimulation; secreted ligand; curators' verdict: not expressed; PMID 15645142, 9811851, 29274272, 23331499
5. Boc (Brother of CDO): listed by Baccin 2020, Cain 2020, ConnectomeDB2025, LIANA mouse consensus, Skelly 2018; inferred from the human pair; secreted ligand; curators' verdict: not expressed; PMID 20519495
6. Smo (Protein smoothened): listed by CellTalkDB, NicheNet v1, OmniPath ligrecextra; predicted; stimulation; PMID 11440720
7. Ptch1+Smo: listed by CellChatDB v2, LIANA mouse consensus; HH signalling; secreted signaling; KEGG: mmu04340; PMID 25701396
8. Ptch2+Smo: listed by CellChatDB v2, LIANA mouse consensus; HH signalling; secreted signaling; KEGG: mmu04340; PMID 25701396
9. D3Z763: listed by OmniPath ligrecextra; PMID 20519495
10. Gpc1 (Glypican-1): listed by CellTalkDB; PMID 30193893
11. Gpc3 (Glypican-3): listed by ConnectomeDB2025; PMID 23665349